Organism: Aquifex aeolicus (strain VF5)

Sub-pathway: sn-glycerol 3-phosphate from glycerol
Step 1 of 1: Glycerol kinase, gene glpK (aq_434), UniProt O66746, EC 2.7.1.30
  glycerol + ATP = sn-glycerol 3-phosphate + ADP + H(+) [RHEA:21644]
  Regulation: Inhibited by fructose 1,6-bisphosphate (FBP).
  Evidence for the pathway: by sequence model

Pathway: glycerol degradation via glycerol kinase pathway (polyol metabolism) in Aquifex aeolicus (strain VF5).
